Pathway: glycolate biosynthesis
Organism: Escherichia coli (strain K12)

Class: Organic acid metabolism

Sub-pathway: glycolate from 2-phosphoglycolate
Step 1 of 1: Phosphoglycolate phosphatase, gene gph (b3385), UniProt P32662, EC 3.1.3.18
  2-phosphoglycolate + H2O = glycolate + phosphate [RHEA:14369] PMID:10572959
  Cofactors: chloride, Mg(2+)
  Function: Specifically catalyzes the dephosphorylation of 2-phosphoglycolate (2P-Gly). Is involved in the dissimilation of the intracellular 2-phosphoglycolate formed during the DNA repair of 3'-phosphoglycolate ends, a major class of DNA lesions induced by oxidative stress.
